MNXR205896: reaction in the MetaNetX namespace

Reaction: 2-Oleoylglycerophosphocholine + cholesterol ester = Phosphatidylcholine + cholesterol
Not balanced or not checked.
Compounds:
- 2-Oleoylglycerophosphocholine (MNXM1560698; vmhM:pchol2ole_hs), C26H53NO7P, charge 1, SMILES CCCCCCCCC=CCCCCCCCC(=O)OC(CO)COP(=O)(O)OCC[N+](C)(C)C
- cholesterol ester (MNXM1564118; vmhM:xolest2_hs), C28H45O2*, charge 0, SMILES [*]C(=O)O[C@H]1CC[C@@]2(C)C(=CC[C@H]3[C@@H]4CC[C@H]([C@H](C)CCCC(C)C)[C@@]4(C)CC[C@@H]32)C1
- Phosphatidylcholine (MNXM1564056; vmhM:pchol_hs), C10H18NO8P*2, charge 0, SMILES [*]C(=O)OCC(COP(=O)([O-])OCC[N+](C)(C)C)OC([*])=O
- cholesterol (MNXM726122; chebi:16113), C27H46O, charge 0, SMILES CC(C)CCC[C@@H](C)[C@H]1CC[C@H]2[C@@H]3CC=C4C[C@@H](O)CC[C@]4(C)[C@H]3CC[C@]12C

The same reaction in each source database:
- VMH LCAT20e: cholesterol + Phosphatidylcholine => cholesterol ester + 2-Oleoylglycerophosphocholine
